EC 3.4.24.52: trimerelysin I (BRENDA)
Reaction: Cleavage of only two bonds His10-/-Leu and Ala14-/-Leu in the insulin B chain
Class: Hydrolases > Acting on peptide bonds (peptidases) > Metalloendopeptidases
Synonyms: Trimeresurus metalloendopeptidase I, Hemorrhagic metalloproteinase HR1A, Hemorrhagic proteinase HR1A, Metalloproteinase HR1A, HR1A, metalloproteinase HR1b

Omori-Satoh, T.; Sadahiro, S. Resolution of the major hemorrhagic component of Trimeresurus flavoviridis venom into two parts (1979), Biochim. Biophys. Acta, 580, 392-404.
Organisms: Protobothrops flavoviridis
Protein: Habu snake
Natural substrates and products: high molecular mass hemorrhagic metalloproteinase
Substrates and products: casein + H2O -> ? (enzyme form HR1A, very poor substrate for HR1B)
Source tissue: venom
Post-translational modification: glycoprotein (contains neutral sugar, amino sugar and sialic acid amounting to 17-18% on total weight basis)
Subunits: x * 60000, Trimeresurus flavoviridis, SDS-PAGE
Molecular weight: amino acid composition; 60000 Da (x * 60000, Trimeresurus flavoviridis, SDS-PAGE)
pH optimum: pI: 4.4
Purification: two immunologically closely related enzyme forms, HR1A and HR1B

Yamakawa, Y.; Omori-Satoh, T. The sites of cleavage in oxidized insulin-B chain by a hemorrhagic protease derived from the venom of the habu (Trimeresurus flavoviridis) (1988), Toxicon, 26, 227-231.
Organisms: Protobothrops flavoviridis
Protein: Habu snake
Substrates and products: Insulin B-chain derived peptide C + H2O -> ? (i.e. fragment Phe1-Ala14, cleavage site: His10-Leu11, poor substrate); no substrates are insulin B-chain derived peptide D (fragment Leu15-Ala30); Oxidized insulin B-chain + H2O -> Peptide C + peptide D + peptide A + peptide B (rapid hydrolysis, cleavage sites: Ala14-Leu15 and His10-Leu11, the former bond is more rapidly cleaved than the latter, no cleavage of His5-Leu6; product: i.e. fragments Phe1-Ala14, Leu15-Ala30, Leu11-Ala14 and Phe1-His10)
Source tissue: venom
Molecular weight: amino acid composition
Temperature optimum: 37 °C (assay at)

Takeya, H.; Oda, K.; Miyata, T.; Omori-Satoh, T.; Iwanaga, S. The complete amino acid sequence of the high molecular mass hemorrhagic protein HR1B isolated from the venom of Trimeresurus flavoviridis (1990), J. Biol. Chem., 265, 16068-16073.
Organisms: Protobothrops flavoviridis
Protein: Habu snake
Metals and ions: metalloproteinase; the amino-terminal half of enzyme form HR1B represents a metalloproteinase structure similar to the low MW metalloproteinases HR2a, H2-proteinase and hemorrhagic toxin d
Source tissue: venom
Subunits: x * 60000, Trimeresurus flavoviridis, SDS-PAGE
Molecular weight: amino acid sequence of HR1B protein; 60000 Da (x * 60000, Trimeresurus flavoviridis, SDS-PAGE)

Takeya, H.; Nishida, S.; Nishino, N.; Makinose, Y.; Omori-Satoh, T.; Nikai, T.; Sugihara, H.; Iwanaga, S. Primary structures of platelet aggregation inhibitors (disintegrins) autoproteolytically released from snake venom hemorrhagic metalloproteinases and new fluorogenic peptide substrates for these enzymes (1993), J. Biochem., 113, 473-483.
Organisms: Protobothrops flavoviridis
Protein: Habu snake
Natural substrates and products: the major hemorrhagic component in the venom of Trimeresurus flavoviridis
Substrates and products: 2-Aminobenzoyl-Ala-Gly-Leu-Ala-2,4-dinitroanilinoethylamide + H2O -> 2-Aminobenzoyl-Ala-Gly + Leu-Ala-2,4-dinitroanilinoethylamide (peptide synthesized on the basis of sequences close to autoproteolysis cleavage sites, fluorogenic substrate); 2-aminobenzoyl-Asn-Ala-Phe-Leu-Ala-2,4-dinitroanilinoethylamide + H2O -> ?; 2-Aminobenzoyl-Asn-Ala-Pro-Leu-Ala-2,4-dinitroanilinoethylamide + H2O -> 2-Aminobenzoyl-Asn-Ala-Pro + Leu-Ala-2,4-dinitroanilinoethylamide (peptide synthesized on the basis of sequences close to autoproteolysis cleavage sites, fluorogenic substrate); 2-Aminobenzoyl-Gly-Phe-Arg-Leu-Leu-2,4-dinitroanilinoethylamide + H2O -> 2-Aminobenzoyl-Gly-Phe-Arg + Leu-Leu-2,4-dinitroanilinoethylamide (peptide synthesized on the basis of sequences close to autoproteolysis cleavage sites, fluorogenic substrate); 2-Aminobenzoyl-Phe-Ser-Pro-Met-Leu-2,4-dinitroanilinoethylamide + H2O -> 2-Aminobenzoyl-Phe-Ser-Pro + Met-Leu-2,4-dinitroanilinoethylamide (peptide synthesized on the basis of sequences close to autoproteolysis cleavage sites, fluorogenic substrate); 2-Aminobenzoyl-Ser-Pro-Met-Leu-2,4-dinitroanilinoethylamide + H2O -> 2-Aminobenzoyl-Ser-Pro + Met-Leu-2,4-dinitroanilinoethylamide (peptide synthesized on the basis of sequences close to autoproteolysis cleavage sites, fluorogenic substrate); 2-Aminobenzoyl-Thr-Glu-Lys-Leu-Val-2,4-dinitroanilinoethylamide + H2O -> 2-Aminobenzoyl-Thr-Glu-Lys + Leu-Val-2,4-dinitroanilinoethylamide (peptide synthesized on the basis of sequences close to autoproteolysis cleavage sites, fluorogenic substrate); Metalloproteinase HR1A + H2O -> Hydrolyzed metalloproteinase HR1A (MW 60000, bears autoproteolytic activity which is suppressed by more than 0.005 mM Ca2+ or 0.05 mM EDTA; product: fragment MW 32000 from COOH-terminus and low MW fragments); Metalloproteinase HR1B + H2O -> Hydrolyzed metalloproteinase HR1B (MW 60000, bears autoproteolytic activity which is suppressed by more than 5 mM Ca2+ or EDTA; product: fragment MW 34000 and low MW fragments); 2-aminobenzoyl-Asn-Ala-Pro-Ser-Ala-2,4-dinitroanilinoethylamide, 2-aminobenzoyl-Ala-Thr-Asp-Ile-Val-2,4-dinitroanilinoethylamide, 2-aminobenzoyl-Gly-Phe-Arg-Leu-2,4-dinitroanilinoethylamide, 2-aminobenzoyl-Gly-Phe-Leu-Gly-Pro-2,4-dinitroanilinoethylamide
KM: 0.0076 mM for 2-Aminobenzoyl-Thr-Glu-Lys-Leu-Val-2,4-dinitroanilinoethylamide; 0.013 mM for 2-Aminobenzoyl-Phe-Ser-Pro-Met-Leu-2,4-dinitroanilinoethylamide (2-aminobenzoyl-Gly-Phe-Arg-Leu-Leu-2,4-dinitroanilinoethylamide); 0.014 mM for 2-aminobenzoyl-Asn-Ala-Phe-Leu-Ala-2,4-dinitroanilinoethylamide; 0.015 mM for 2-Aminobenzoyl-Ser-Pro-Met-Leu-2,4-dinitroanilinoethylamide; 0.12 mM for 2-Aminobenzoyl-Ala-Gly-Leu-Ala-2,4-dinitroanilinoethylamide
Source tissue: venom
pH optimum: 8 (2-aminobenzoyl-Ser-Pro-Met-Leu-2,4-dinitroanilinoethylamide as substrate)
pH range: 6-10.5 (half-maximal activity at pH 6 and 10.5, 2-aminobenzoyl-Ser-Pro-Met-Leu-2,4-dinitroanilinoethylamide as substrate)
Temperature optimum: 37 °C (assay at)

Kawabata, S.; Iwanaga, S. Trimerelysin I (2004), Handbook Of Proteolytic Enzymes(Barrett,A. J. ,Rawlings,N. D. ,Woessner,J. F. ,Eds. )Academic Press, 1, 702-703.
Organisms: Protobothrops flavoviridis
Substrates and products: casein + H2O -> ?; insulin B chain + H2O -> ?
Inhibitors (-): 1,10-phenanthroline (inhibits the hemorrhagic and proteolytic activity of HR1A); EDTA (inhibits the hemorrhagic and proteolytic activity of HR1A)
Source tissue: venom
Molecular weight: 60000 Da
Application: medicine (causes localized hemorrhage through the degradation of basement membrane)
Names used: HR1A

Morine, N.; Matsuda, S.; Terada, K.; Eto, A.; Ishida, I.; Oku, H. Neutralization of hemorrhagic snake venom metalloproteinase HR1a from Protobothrops flavoviridis by human monoclonal antibody (2008), Toxicon, 51, 345-352.
Organisms: Protobothrops flavoviridis
Protein: formerly Trimeresurus flavoviridis
Natural substrates and products: the enzyme shows strong hemorrhagic activity
Substrates and products: casein + H2O -> ?
Metals and ions: Ca2+
Inhibitors (-): specific monoclonal human antibodies HuMAbs neutralize the HR1a, determined by in vitro neutralization assay and by neutralization of the hemorrhagic activity, overview, from hybridoma from the fusion of SP2/0-Ag14 myeloma cells and spleen cells from KM mice immunized with purified HR1a, epitope mapping, overview
Localisation: extracellular
Source tissue: venom
Subunits: molecular modeling of the three-dimensional structure of the HR1a, overview
pH optimum: 8 (assay at)
Temperature optimum: 22 °C (assay at room temperature)
Names used: HR1A

Morine, N.; Matsuda, S.; Terada, K.; Iwasaki, H.; Oku, H. The occurrence of HR1b in the venom of the snake Okinawa habu (Protobothrops flavoviridis) (2008), Biosci. Biotechnol. Biochem., 72, 591-594.
Organisms: Protobothrops flavoviridis
Natural substrates and products: substrate specificity differs from that of enzyme metalloproteinase HR1b
Substrates and products: substrate D-Nbeta-(2-(N-methylamino)benzoyl)-2,3-diaminopropionic acid-glycine-Zaa-Yaa-Xaa-alanine-phenylalanine-proline-(2,4-dinitrophenyl)-lysine-D-arginine-D-arginine. Xaa stands for 19 natural amino acids (excluding cysteine). Yaa stands for 5 natural amino acids (proline, tyrosine, lysine, isoleucine and asparagine). Zaa stands for another 5 amino acids (phenylalanine, alanine, valine, glutamine and arginine). HR1a preferres alanine, histidine, proline, methionine, and tyrosine in descending order at Xaa position and valine and aspartic acid at the Yaa and Zaa positions respectively. measured by fluorescence resonance energy transfer
Source tissue: venom
Names used: HR1A; metalloproteinase HR1b